L-tryptophan biosynthesis in Pseudothermotoga lettingae (strain ATCC BAA-301 / DSM 14385 / NBRC 107922 / TMO) (Thermotoga lettingae)

Class: Amino-acid biosynthesis

Sub-pathway: L-tryptophan from chorismate
Step 5 of 5: Tryptophan synthase beta chain, gene trpB (Tlet_1887), UniProt A8F8F7, EC 4.2.1.20
  (1S,2R)-1-C-(indol-3-yl)glycerol 3-phosphate + L-serine = D-glyceraldehyde 3-phosphate + L-tryptophan + H2O [RHEA:10532]
  Cofactors: pyridoxal 5'-phosphate
  Evidence for the pathway: by sequence model
